Automatic matches of the figure's words to Homo sapiens gene names (unchecked): MAK, ADAM10, ADAM17
Automatic matches of the figure's words to Mus musculus gene names (unchecked): Mak, Adam10, Adam17, ras

Caption: Neuroinflammation downstream of IL-6 in stroke. IL-6 binds its receptor and proceeds two separate but related pathways: the classical and trans-signaling pathways. The classical pathway begins when IL-6 binds with IL-6R-α chain subunit assisted by gp130, an intra-cellular signal transducer. This binding allows intracellular, receptor-associated JAKs to phosphorylate each other on respective tyrosine domains. Phosphorylated JAKs further phosphorylate related tyrosine residues on the receptor, creating binding sites for proteins possessing SH2 domains. Cytoplasmic STATs then bind to these SH2 domains to be phosphorylated by respective JAKs, making them dissociate from the receptor. The dissociated STATs form dimers, which act as transcription factors. The dimers translocate to the cell nucleus to induce gene expression for subsequent protein signaling outcomes. STATs may also be tyrosine-phosphorylated directly by receptor tyrosine kinases - but since most receptors lack built-in kinase activity, JAKs are usually required for signaling. The trans-signaling pathway begins when IL-6 ligands with sIL-6R-α in the extracellular matrix. The high affinity drives this complex to bind with gp130 expressed overly on glial and neuronal cells following ischemic insult. This trio-binding results in the activation of intracellular tyrosine-associated JAKs. Phosphorylated tyrosine-sited allow the adaptor proteins (SoS and Grb-2) to bind and convert inactive cytoplasmic RAS to an active one, initiating a series of phosphorylations of a variety of molecules like Raf, MEK, and ERK. The activated ERK acts as a transcriptional factor. It enters the nucleus to express targeted genes for inflammatory protein signaling.
Paper: Neuroinflammatory Triangle Presenting Novel Pharmacological Targets for Ischemic Brain Injury. Zaib A. Shaheryar, et al. Front Immunol. 2021;12:748663. PMC8529160, F4
Pathway figure: Neuroinflammatory Triangle Presenting Novel Pharmacological Targets for Ischemic Brain Injury
